KLK14: pathway-derived functional interactions
Reactome functional interaction network. Organism: Homo sapiens.

- KLK14 is functionally linked, without direction, to [same complex, shared input] SPINK6.